Reaction: 2-Amino-4,5-dihydroxy-6-one-heptanoate-7-phosphate <-> Phosphate + 2 H2O + 3-Amino-4-hydroxybenzoic acid (SABIO-RK)

Streptomyces griseus: Amine-lyases (EC 4.3.3), griH (A0JC76). Source: Novel benzene ring biosynthesis from C(3) and C(4) primary metabolites by two enzymes (PMID 17003031).
  - 2-Amino-4,5-dihydroxy-6-one-heptanoate-7-phosphate => Phosphate + 3-Amino-4-hydroxybenzoic acid + H2O; cofactor Mn2+; rate law Michaelis-Menten; recombinant; pH 7.2, 30 °C; Km(2-Amino-4,5-dihydroxy-6-one-heptanoate-7-phosphate) 1.2e-05 ± 2e-06 M, concentration(Mn2+) 0.0001 M, concentration(unknown compound) 1.3e-05 M, kcat 0.025 ± 0.002 s^-1